MNXR114517: S-adenosyl-L-methionine:[protein]-L-arginine N-methyltransferase ([protein]-N(omega),N(omega)-dimethyl-L-arginine-forming)

Reaction: 2 S-adenosyl-L-homocysteine (MNXM1102167) + Protein N(omega),N(omega)-dimethyl-L-arginine (MNXM165088) + 2 H(+) (MNXM1) = 2 S-adenosyl-L-methionine (MNXM1363767) + Protein-L-arginine (MNXM146517)
Mass and charge balanced.
EC numbers: 2.1.1.319 (type I protein arginine methyltransferase)

The same reaction in each source database:
- KEGG R11219 (S-adenosyl-L-methionine:[protein]-L-arginine N-methyltransferase ([protein]-N(omega),N(omega)-dimethyl-L-arginine-forming)): 2 S-Adenosyl-L-methionine + Protein-L-arginine <=> 2 S-Adenosyl-L-homocysteine + Protein N(omega),N(omega)-dimethyl-L-arginine
